EC 1.8.1.7: glutathione-disulfide reductase (BRENDA) (part 9 of 17)
Reaction: 2 glutathione +

KM:
- Km of wild-type and mutants; Anabaena sp. [Danielson 1999]
- different isozymes, temperature-dependent, homo-glutathione; Equus caballus [Garcia-Alfonso 1993]
- kinetics; Gallus gallus, Bos taurus [Erat 2005a, Erat 2003]
- kinetics, hysteretic behaviour; Taenia crassiceps [Rendon 2004]
- thermal dependency of Km; Medicago sativa, Onobrychis viciifolia [Kidambi 1990]
- 0.00052 mM for FAD; Allochromatium vinosum [Chung 1975]
- 0.00078 mM for FAD; Hemicentrotus pulcherrimus [Ii 1974]
- 0.0015 mM for NADPH; Bos taurus [Francescutti 1996]
- 0.00171 mM for glutathione disulfide (enzyme variant GR1.2, pH 7.6, 22°C); Populus trichocarpa [Liu 2020]
- 0.0023 mM for NADPH (root enzyme); Pisum sativum [Bielawski 1986]
- 0.003 mM for NADPH; Pisum sativum [Connell 1986]
- 0.003 mM for NADPH (chloroplast enzyme); Pisum sativum, Spinacia oleracea [Bielawski 1986, Halliwell 1978]
- 0.003 mM for NADPH (pH 7.8, 25°C); Taenia crassiceps [Rendon 2004]
- 0.0037 mM for NADPH; Triticum turgidum subsp. durum [De Lamotte 2000]
- 0.0037 mM for NADPH (in 50 mM potassium phosphate buffer (pH 7.0)); Pteris ensiformis [Kertulis-Tartar 2009]
- 0.0038 mM for NADPH; Saccharomyces cerevisiae [Williams 1976, Colman 1971]
- 0.004 mM for NADPH (erythrocyte enzyme, pH 7.0, 30°C); Bos taurus [Dringen 2002]
- 0.00446 mM for GSSG (anoxic enzyme in 50 mM potassium phosphate, pH 7.4, 1 mM EDTA, 0.1 mM GSSG and 0.2 mM NADPH); Trachemys scripta [Willmore 2007]
- 0.0045 mM for NADPH (4°C, pH not specified in the publication); Colwellia psychrerythraea [Ji 2015]
- 0.0047 mM for NADPH (in 50 mM potassium phosphate buffer (pH 7.0)); Pteris vittata [Kertulis-Tartar 2009]
- 0.005 mM for NADPH; Hemicentrotus pulcherrimus [Ii 1974]
- 0.005 mM for NADPH (liver enzyme, pH 7.0, 30°C); Bos taurus [Dringen 2002]
- 0.0059 mM for NADPH; Mus musculus [Lopez-Barea 1979]
- 0.006 mM for NADPH (pH 7.5, 37°C); Neospora caninum [Venancio-Brochi 2021]
- 0.00601 mM for NADPH (enzyme variant GR2, pH 7.6, 22°C); Populus trichocarpa [Liu 2020]
- 0.00682 mM for NADPH (anoxic enzyme in 50 mM potassium phosphate, pH 7.4, 1 mM EDTA, 0.1 mM GSSG and 0.2 mM NADPH); Trachemys scripta [Willmore 2007]
- 0.007 mM for NADPH (isozyme GR-1); Chlamydomonas reinhardtii [Serrano 1993]
- 0.00706 mM for NADPH (at pH 7.5 and 50°C); Camelus dromedarius [Al-Senaidy 2010]
- 0.008 mM for NADPH; Homo sapiens, Rattus norvegicus, Oryctolagus cuniculus, Rhodospirillum rubrum [Schirmer 1989, Carlberg 1985a, Worthington 1976, Zanetti 1979, Boll 1969]
- 0.008 mM for NADPH (brain enzyme, pH 7.0, 30°C); Bos taurus [Dringen 2002]
- 0.008 mM for NADPH (liver enzyme); Rattus norvegicus [Dringen 2002]
- 0.009 mM for NADPH; Anabaena sp., Equus caballus, Homo sapiens [Serrano 1984, Garcia-Alfonso 1993, Dringen 2002]
- 0.009 mM for NADPH (erythrocyte enzyme); Oryctolagus cuniculus [Dringen 2002]
- 0.009 mM for NADPH (liver enzyme); Equus caballus [Dringen 2002]
- 0.009 mM for NADPH (pH 6.8); Homo sapiens [Nakashima 1976]
- 0.0091 mM for GSSG; Triticum turgidum subsp. durum [De Lamotte 2000]
- 0.0095 mM for NADPH (0.03 M phosphate buffer); Homo sapiens [Williams 1976]
- 0.01 mM for GSSG; Spinacia oleracea [Wirth 1978]
- 0.01 mM for GSSG (root enzyme); Pisum sativum [Bielawski 1986]
- 0.0106 mM for NADPH; Chlamydomonas reinhardtii [Takeda 1993]
- 0.0109 mM for NADPH (25°C, pH not specified in the publication); Colwellia psychrerythraea [Ji 2015]
- 0.012 mM for NADPH (25°C, pH not specified in the publication); Rattus norvegicus [Adem 2016]
- 0.0123 mM for glutathione disulfide (in 50 mM potassium phosphate buffer (pH 7.0)); Pteris ensiformis [Kertulis-Tartar 2009]
- 0.013 mM for NADPH; Oryza sativa [Ida 1971b]
- 0.013 mM for NADPH (0.3 M phosphate buffer); Homo sapiens [Williams 1976]
- 0.0138 mM for glutathione disulfide (in 50 mM potassium phosphate buffer (pH 7.0)); Pteris vittata [Kertulis-Tartar 2009]
- 0.014 mM for NADPH (at 30°C and pH 7.5); Phaeodactylum tricornutum [Arias 2010]
- 0.0143 mM for NADPH; Cyberlindnera mrakii [Miki 1996]
- 0.015 mM for glutathione disulfide (pH 7.8, 25°C); Taenia crassiceps [Rendon 2004]
- 0.015 mM for NADPH (chloroplast enzyme); Triticum aestivum [Lascano 2001]
- 0.015 mM for NADPH (native Glr1); Saccharomyces cerevisiae [Yu 2007]
- 0.0153 mM for NADPH (in 100 mM potassium phosphate buffer, pH 7.4, 4 mM EDTA, at 37°C); Rattus norvegicus [Can 2010]
- 0.01546 mM for glutathione disulfide (enzyme variant GR1.1, pH 7.6, 22°C); Populus trichocarpa [Liu 2020]
- 0.016 mM for NADPH; Escherichia coli [Mata 1984]
- 0.01695 mM for NADPH (pH 7.5, 25°C); Psychrobacter sp. ANT206 [Wang 2020]
- 0.017 mM for NADH; Pisum sativum [Connell 1986]
- 0.018 mM for NADPH; Bos taurus [Tandogan 2010a]
- 0.019 mM for GSSG (0.03 M phosphate buffer); Homo sapiens [Williams 1976]
- 0.019 mM for NADPH (crude enzyme, at pH 7.0 and 22°C); Setaria cervi [Arora 2013]
- 0.02 mM for NADPH; Phycomyces blakesleeanus [Montero 1988]
- 0.021 mM for NADPH; Bos taurus, Sus scrofa, Moniezia expansa [Carlberg 1985a, Boggaram 1979, Carlberg 1981b, McCallum 1995]
- 0.021 mM for NADPH (calf liver enzyme, pH 7.0, 30°C); Bos taurus [Dringen 2002]
- 0.021 mM for NADPH (purified enzyme, at pH 7.0 and 22°C); Setaria cervi [Arora 2013]
- 0.0213 mM for GSSG; Cyberlindnera mrakii [Miki 1996]
- 0.023 mM for glutathione (erythrocyte enzyme, pH 7.0, 30°C); Bos taurus [Dringen 2002]
- 0.025 mM for glutathione disulfide; Oncorhynchus mykiss [Tekman 2008]
- 0.025 mM for NADPH; Escherichia coli [Scrutton 1987]
- 0.026 mM for NADPH; Acidithiobacillus ferrooxidans [Sugio 1995]
- 0.0263 mM for GSSG; Rattus norvegicus [Carlberg 1985a]
- 0.02662 mM for NADPH (enzyme variant GR1.2, pH 7.6, 22°C); Populus trichocarpa [Liu 2020]
- 0.027 mM for glutathione disulfide (enzyme from unfrozen state, presence of glucose, pH 7.2, 25°C); Lithobates sylvaticus [Dawson 2017]
- 0.028 mM for GSSG (chloroplast enzyme); Pisum sativum [Bielawski 1986]
- 0.028 mM for NADPH (isozyme GR-2); Chlamydomonas reinhardtii [Serrano 1993]
- 0.0286 mM for NADPH; Physarum polycephalum [Minami 2003]
- 0.03 mM for NADP+ (purified enzyme at pH 7.0 and 22°C); Setaria cervi [Arora 2013]
- 0.031 mM for glutathione disulfide (enzyme from unfrozen state, presence of urea plus glucose, pH 7.2, 25°C); Lithobates sylvaticus [Dawson 2017]
- 0.0312 mM for menadione (25°C); Homo sapiens [Morin 2008]
- 0.032 mM for GSSG; Oryza sativa [Ida 1971b]
- 0.0323 mM for NADPH (recombinant Glr1); Saccharomyces cerevisiae [Yu 2007]
- 0.033 mM for NADPH (in 100 mM K2HPO4/KH2PO4 buffer, at pH 7.4); Arabidopsis thaliana [Marty 2009]
- 0.0355 mM for glutathione disulfide (at pH 7.5 and 50°C); Camelus dromedarius [Al-Senaidy 2010]
- 0.036 mM for glutathione (brain enzyme, pH 7.0, 30°C); Bos taurus [Dringen 2002]
- 0.037 mM for glutathione disulfide (25°C, pH not specified in the publication); Rattus norvegicus [Adem 2016]
- 0.03843 mM for NADPH (enzyme variant GR1.1, pH 7.6, 22°C); Populus trichocarpa [Liu 2020]
- 0.04 mM for glutathione (liver enzyme, pH 7.0, 30°C); Bos taurus [Dringen 2002]
- 0.04 mM for glutathione disulfide; Physarum polycephalum [Minami 2003]
- 0.04 mM for GSSG; Bos taurus [Francescutti 1996]
- 0.04 mM for GSSG (chloroplast enzyme); Triticum aestivum [Lascano 2001]
- 0.045 mM for glutathione disulfide (chloroquine-sensitive strain D10, pH 6.9, 25°C); Plasmodium falciparum [Sarma 2003]
- 0.0465 mM for glutathione disulfide (crude enzyme, at pH 7.0 and 22°C); Setaria cervi [Arora 2013]
- 0.048 mM for glutathione disulfide (enzyme from frozen state, pH 7.2, 25°C); Lithobates sylvaticus [Dawson 2017]
- 0.048 mM for NADP+ (crude enzyme, at pH 7.0 and 22°C); Setaria cervi [Arora 2013]
- 0.05 mM for glutathione disulfide (purified enzyme, at pH 7.0 and 22°C); Setaria cervi [Arora 2013]
- 0.05 mM for GSSG (isozmes GR-1 and GR-2); Chlamydomonas reinhardtii [Serrano 1993]
- 0.0526 mM for NADPH; Xanthomonas campestris [Loprasert 2005]
- 0.0531 mM for glutathione disulfide (in 100 mM potassium phosphate buffer, pH 7.4, 4 mM EDTA, at 37°C); Rattus norvegicus [Can 2010]
- 0.054 mM for glutathione disulfide (enzyme from unfrozen state, pH 7.2, 25°C); Lithobates sylvaticus [Dawson 2017]
- 0.054 mM for GSSG; Chlamydomonas reinhardtii, Euglena gracilis [Takeda 1993, Montrichard 1999]
- 0.055 mM for GSSG; Saccharomyces cerevisiae [Williams 1976, Colman 1971]
- 0.055 mM for NADPH; Oncorhynchus mykiss [Tekman 2008]
- 0.0555 mM for NADH; Xanthomonas campestris [Loprasert 2005]
- 0.056 mM for GSSG (isozyme GR-1H); Picea rubens [Hausladen 1994]
- 0.056 mM for NADPH (in 100 mM potassium phosphate buffer (pH 8.0), at 25°C); Ipomoea batatas [Chen 2009]
- 0.0562 mM for quinoxaline-5,8-dione (25°C); Plasmodium falciparum [Morin 2008]
- 0.057 mM for glutathione (liver enzyme); Rattus norvegicus [Dringen 2002]
- 0.058 mM for GSSG; Oryctolagus cuniculus, Rhodospirillum rubrum [Zanetti 1979, Boll 1969]
- 0.059 mM for glutathione (liver enzyme); Equus caballus [Dringen 2002]
- 0.059 mM for GSSG; Equus caballus [Garcia-Alfonso 1993]
- 0.0595 mM for quinoxaline-5,8-dione (25°C); Homo sapiens [Morin 2008]
- 0.06 mM for glutathione disulfide (at 30°C and pH 7.5); Phaeodactylum tricornutum [Arias 2010]
- 0.061 mM for GSSG (pH 7.5, wild-type enzyme); Escherichia coli [Henderson 1991]
- 0.061 mM for NADPH (brain enzyme); Ovis aries [Dringen 2002]
- 0.062 mM for GSSG; Pisum sativum [Connell 1986]
- 0.06202 mM for glutathione disulfide (enzyme variant GR2, pH 7.6, 22°C); Populus trichocarpa [Liu 2020]
- 0.063 mM for NADPH (pH 7.4, 37°C); Bos taurus [Ulusu 2007]
- 0.065 mM for glutathione; Homo sapiens [Dringen 2002]
- 0.065 mM for glutathione (erythrocyte enzyme); Oryctolagus cuniculus [Dringen 2002]
- 0.065 mM for glutathione disulfide; Bos taurus [Tandogan 2010a]
- 0.065 mM for glutathione disulfide (chloroquine-resistant strain FCR3, pH 6.9, 25°C); Plasmodium falciparum [Sarma 2003]
- 0.065 mM for GSSG; Homo sapiens [Schirmer 1989, Worthington 1976, Stoll 1997]
- 0.065 mM for GSSG (pH 7.5); Homo sapiens [Henderson 1991]
- 0.066 mM for GSSG; Escherichia coli [Mata 1984]
- 0.06896 mM for glutathione disulfide (pH 7.5, 25°C); Psychrobacter sp. ANT206 [Wang 2020]
- 0.07 mM for glutathione disulfide (pH 7.5, 22°C); Saccharomyces cerevisiae [Horn 2018]
- 0.07 mM for GSSG; Escherichia coli [Scrutton 1987]
- 0.071 mM for glutathione disulfide (chloroquine-sensitive strain 3D7, pH 6.9, 25°C); Plasmodium falciparum [Sarma 2003]
- 0.0715 mM for GSSG (truncated recombinant enzyme (lacking the last two amino acids Sec597-Gly598), in 150 mM potassium phosphate pH 7.0, at 37°C); Schistosoma mansoni [Angelucci 2008]
- 0.072 mM for glutathione disulfide (pH 7.4, 25°C); Homo sapiens [Savvides 2002]
- 0.073 mM for glutathione disulfide (chloroquine-sensitive strain S106, pH 6.9, 25°C); Plasmodium falciparum [Sarma 2003]
- 0.073 mM for GSSG (isozyme GR-1NH); Picea rubens [Hausladen 1994]
- 0.074 mM for glutathione disulfide (chloroquine-resistant strain Dd2, pH 6.9, 25°C); Plasmodium falciparum [Sarma 2003]
- 0.0746 mM for GSSG (native Glr1); Saccharomyces cerevisiae [Yu 2007]
- 0.076 mM for glutathione disulfide (chloroquine-sensitive strain HB3, pH 6.9, 25°C); Plasmodium falciparum [Sarma 2003]
- 0.076 mM for GSSG; Sus scrofa, Moniezia expansa [Boggaram 1979, McCallum 1995]
- 0.077 mM for glutathione disulfide (in 100 mM K2HPO4/KH2PO4 buffer, at pH 7.4); Arabidopsis thaliana [Marty 2009]
- 0.08 mM for glutathione disulfide (chloroquine-resistant strain 7G8, pH 6.9, 25°C); Plasmodium falciparum [Sarma 2003]
- 0.0822 mM for menadione (25°C); Plasmodium falciparum [Morin 2008]
- 0.085 mM for glutathione disulfide (enzyme from unfrozen state, presence of urea, pH 7.2, 25°C); Lithobates sylvaticus [Dawson 2017]
- 0.0858 mM for 6,7-dimethylquinoline-5,8-dione (25°C); Plasmodium falciparum [Morin 2008]
- 0.088 mM for glutathione disulfide (chloroquine-resistant strain K1, pH 6.9, 25°C); Plasmodium falciparum [Sarma 2003]
- 0.089 mM for glutathione disulfide (pH 7.8, 37°C); Haemonchus contortus [Plancarte 2017]
- 0.095 mM for glutathione disulfide (pH 7.4, 25°C); Plasmodium falciparum [Savvides 2002]
- 0.097 mM for GSSG (pH 7.5, mutant enzyme N21R); Escherichia coli [Henderson 1991]
- 0.1 mM for glutathione disulfide (pH 7.5, 37°C); Neospora caninum [Venancio-Brochi 2021]
- 0.101 mM for glutathione (calf liver enzyme, pH 7.0, 30°C); Bos taurus [Dringen 2002]
- 0.101 mM for GSSG; Bos taurus, Hemicentrotus pulcherrimus [Carlberg 1985a, Carlberg 1981b, Ii 1974]
- 0.107 mM for GSSG; Mus musculus [Lopez-Barea 1979]
- 0.114 mM for 5,5'-dithiobis(2-nitrobenzoic acid) (full length enzyme, in 100 mM potassium phosphate pH 7.0, at 25°C); Schistosoma mansoni [Angelucci 2008]
- 0.114 mM for glutathione disulfide (in 100 mM potassium phosphate buffer (pH 8.0), at 25°C); Ipomoea batatas [Chen 2009]
- 0.117 mM for glutathione (brain enzyme); Ovis aries [Dringen 2002]
- 0.12 mM for GSSG (pH 7.5, mutant enzyme N101D/K105D); Escherichia coli [Henderson 1991]
- 0.121 mM for GSSG; Limnospira maxima [Rendon 1986]
- 0.125 mM for GSSG (0.3 M phosphate buffer); Homo sapiens [Williams 1976]
- 0.125 mM for NADH; Acidithiobacillus ferrooxidans [Sugio 1995]
- 0.13 mM for GSSG; Phycomyces blakesleeanus [Montero 1988]
- 0.131 mM for GSSG (isozyme GR-2NH); Picea rubens [Hausladen 1994]
- 0.139 mM for GSSG (isozyme GR-2H); Picea rubens [Hausladen 1994]
- 0.1449 mM for NADPH (pH 8.0, temperature not specified in the publication); Cenchrus americanus [Achary 2015]
- 0.1538 mM for glutathione disulfide (pH 8.0, temperature not specified in the publication); Cenchrus americanus [Achary 2015]
- 0.154 mM for glutathione disulfide (pH 7.4, 37°C); Bos taurus [Ulusu 2007]
- 0.158 mM for 1,4-Naphthoquinone (25°C); Homo sapiens [Morin 2008]
- 0.16 mM for diallyl trisulfide; Homo sapiens [Gallwitz 1999]
- 0.16 mM for GSSG (recombinant enzyme); Anabaena sp. [Jiang 1999]
- 0.172 mM for 1,4-Naphthoquinone (25°C); Plasmodium falciparum [Morin 2008]
- 0.205 mM for GSSG (full length enzyme, in 150 mM potassium phosphate pH 7.0, at 37°C); Schistosoma mansoni [Angelucci 2008]
- 0.21 mM for GSSG; Anabaena sp., Spinacia oleracea [Serrano 1984, Halliwell 1978]
- 0.21 mM for trypanothione (pH 7.5, mutant enzyme A18E/N21W/R22N/N101D/K105D/R319A); Escherichia coli [Henderson 1991]
- 0.22 mM for NADP+ (root and chloroplast enzyme); Pisum sativum [Bielawski 1986]
- 0.224 mM for 7-methylquinoline-5,8-dione (25°C); Homo sapiens [Morin 2008]
- 0.234 mM for quinoline-5,8-dione (25°C); Plasmodium falciparum [Morin 2008]
- 0.24 mM for NADPH (recombinant enzyme); Anabaena sp. [Jiang 1999]
- 0.25 mM for glutathione-S-sulfonate; Saccharomyces cerevisiae [Schirmer 1989]
- 0.25 mM for NADH (pH 6.05); Homo sapiens [Nakashima 1976]
- 0.2625 mM for GSSG (recombinant Glr1); Saccharomyces cerevisiae [Yu 2007]
- 0.27 mM for NADPH (in 50 mM potassium phosphate buffer pH 7.0, at 37°C); Setaria cervi [Yadav 2013]
- 0.3 mM for GSSG; Acidithiobacillus ferrooxidans [Sugio 1995]
- 0.33 mM for trypanothione (pH 7.5, mutant enzyme A18E/N21W/R22N/N101D/K105D); Escherichia coli [Henderson 1991]
- 0.35 mM for NADH; Moniezia expansa [McCallum 1995]
- 0.363 mM for quinoline-5,8-dione (25°C); Homo sapiens [Morin 2008]
- 0.377 mM for NADH; Escherichia coli [Mata 1984]
- 0.38 mM for (Z)-ajoene; Homo sapiens [Gallwitz 1999]
- 0.404 mM for 7-methylquinoline-5,8-dione (25°C); Plasmodium falciparum [Morin 2008]
- 0.4104 mM for 6-methylquinoline-5,8-dione (25°C); Plasmodium falciparum [Morin 2008]
- 0.413 mM for 6,7-dimethylquinoline-5,8-dione (25°C); Homo sapiens [Morin 2008]
- 0.4208 mM for 6-methylquinoline-5,8-dione (25°C); Homo sapiens [Morin 2008]
- 0.5 mM for S-allylmercaptoglutathione disulfide (pH 7.5, 22°C); Saccharomyces cerevisiae [Horn 2018]
- 0.5 mM for trypanothione (recombinant glutathione-trypanothione reductase-like enzyme); Homo sapiens [Stoll 1997]
- 0.56 mM for ferricyanide; Equus caballus [Garcia-Alfonso 1993]
- 0.59 mM for glutathione disulfide (in 50 mM potassium phosphate buffer pH 7.0, at 37°C); Setaria cervi [Yadav 2013]
- 0.6 mM for NADH; Allochromatium vinosum [Chung 1975]
- 0.66 mM for trypanothione (pH 7.5, mutant enzyme A18E/N21W/R22N); Escherichia coli [Henderson 1991]
- 0.67 mM for NADH (pH 6.8); Homo sapiens [Nakashima 1976]
- 0.68 mM for NADH; Equus caballus [Garcia-Alfonso 1993]
- 0.71 mM for 5,5'-dithiobis(2-nitrobenzoic acid) (truncated recombinant enzyme (lacking the last two amino acids Sec597-Gly598), in 100 mM potassium phosphate pH 7.0, at 25°C); Schistosoma mansoni [Angelucci 2008]
- 0.8 mM for (E)-ajoene; Homo sapiens [Gallwitz 1999]
- 1 mM for mixed disulfide of coenzyme A and glutathione; Homo sapiens [Schirmer 1989]
- 1.12 mM for NADH (recombinant enzyme); Anabaena sp. [Jiang 1999]
- 1.65 mM for glutathione disulfide (mutant enzyme, pH 7.4, 25°C); Homo sapiens [Savvides 2002]
- 11.6 mM for bis-N,N'-(gamma-glutamylcystine); Saccharomyces cerevisiae [Schirmer 1989]
- 2 mM for trypanothione (pH 7.5, wild-type enzyme); Escherichia coli [Henderson 1991]
- 2.3 mM for trypanothione (pH 7.5, mutant enzyme N101D/K105D); Escherichia coli [Henderson 1991]
- 2.31 mM for glutathione disulfide (mutant enzyme, pH 7.4, 25°C); Plasmodium falciparum [Savvides 2002]
- 3.3 mM for mixed disulfide of CoA and glutathione; Limnospira maxima [Rendon 1986]
- 4.58 mM for trypanothione (pH 7.5, mutant enzyme N21R); Escherichia coli [Henderson 1991]
- 5.9 mM for glutathione (purified enzyme, at pH 7.0 and 22°C); Setaria cervi [Arora 2013]
- 6.8 mM for glutathione (crude enzyme, at pH 7.0 and 22°C); Setaria cervi [Arora 2013]
- 7 mM for GSSG; Allochromatium vinosum [Schirmer 1989, Chung 1975]
- 7.7 mM for glutathione (chloroplast enzyme); Pisum sativum [Bielawski 1986]
- 8.2 mM for glutathione (root enzyme); Pisum sativum [Bielawski 1986]

References:
[Williams 1976] Williams, C.H. Flavin-containing dehydrogenases (1976), The Enzymes, 3rd Ed. (Boyer, P. D. , ed. ), 13, 89-173.
[Schirmer 1989] Schirmer, R.H.; Krauth-Siegel, R.L.; Schulz, G.E. Glutathione reductase (1989), Coenzymes and cofactors, Glutathione, Chem. Biochem. Med. Aspects Pt. A (Dolphin D, Poulson R, Avromonic O, eds. ) John Wiley & Sons, New York, 3, 553-596.
[Colman 1971] Colman, R.F. Glutathione reductase (yeast) (1971), Methods Enzymol., 17, 500-503.
[Carlberg 1985a] Carlberg, I.; Mannervik, B. Glutathione reductase (1985), Methods Enzymol., 113, 484-490.
[Scrutton 1987] Scrutton, N.S.; Berry, A.; Perham, R.N. Purification and characterization of glutathione reductase encoded by a cloned and over-expressed gene in Escherichia coli (1987), Biochem. J., 245, 875-880.
[Kidambi 1990] Kidambi, S.P.; Mahan, J.R.; Matches, A.G. Purification and thermal dependence of glutathione reductase from two forage legume species (1990), Plant Physiol., 92, 363-367.
[Montero 1988] Montero, S.; De Arriaga, D.; Soler, J. Purification and characterization of glutathione reductase from mycelium of Phycomyces blakesleeanus (1988), Biochim. Biophys. Acta, 952, 56-66.
[Boggaram 1979] Boggaram, V.; Brobjer, T.; Larson, K.; Mannervik, B. Purification of glutathione reductase from porcine erythrocytes by the use of affinity chromatography on 2,5-ADP-Sepharose 4B and crystallization of the enzyme (1979), Anal. Biochem., 98, 335-340.
[Worthington 1976] Worthington, D.J.; Rosemeyer, M.A. Glutathione reductase from human erythrocytes. Catalytic properties and aggregation (1976), Eur. J. Biochem., 67, 231-238.
[Nakashima 1976] Nakashima, K.; Miwa, S.; Yamauchi, K. Human erythrocyte glutathione reductase. I. Purification and properties (1976), Biochim. Biophys. Acta, 445, 309-323.
[Connell 1986] Connell, J.P.; Mullet, J.E. Pea chloroplast glutathione reductase: purification and characterization (1986), Plant Physiol., 82, 351-356.
[Bielawski 1986] Bielawski, W.; Joy, K.W. Properties of glutathione reductase from chloroplasts and roots of pea (1986), Phytochemistry, 25, 2261-2265.
[Rendon 1986] Rendon, J.L.; Calcagno, M.; Mendoza-Hernandez, G.; Ondarza, R.N. Purification, properties, and oligomeric structure of glutathione reductase from the cyanobacterium Spirulina maxima (1986), Arch. Biochem. Biophys., 248, 215-223.
[Zanetti 1979] Zanetti, G. Rabbit liver glutathione reductase. Purification and properties (1979), Arch. Biochem. Biophys., 198, 241-246.
[Mata 1984] Mata, A.M.; Pinto, M.C. Purification by affinity chromatography of glutathione reductase (EC 1.6.4.2) from Escherichia coli and characterization of such enzyme (1984), Z. Naturforsch. C, 39, 908-915.
[Serrano 1984] Serrano, A.; Rivas, J.; Losada, M. Purification and properties of glutathione reductase from the cyanobacterium Anabaena sp. strain 7119 (1984), J. Bacteriol., 158, 317-324.
[Carlberg 1981b] Carlberg, I.; Mannervik, B. Purification and characterization of glutathione reductase from calf liver. An improved procedure for affinity chromatography on 2,5-ADP-Sepharose 4B (1981), Anal. Biochem., 116, 531-536.
[Lopez-Barea 1979] Lopez-Barea, J.; Lee, C.Y. Mouse-liver glutathione reductase. Purification, kinetics, and regulation (1979), Eur. J. Biochem., 98, 487-499.
[Wirth 1978] Wirth, E.; Latzko, E. Partial purification and properties of spinach leaf glutathione reductase (1978), Z. Pflanzenphysiol., 89, 69-75.
[Halliwell 1978] Halliwell, B.; Foyer, C.H. Properties and physiological function of a glutathione reductase purified from spinach leaves by affinity chromatography (1978), Planta, 139, 9-17.
[Chung 1975] Chung, Y.C.; Hurlbert, R.E. Purification and properties of the glutathione reductase of Chromatium vinosum (1975), J. Bacteriol., 123, 203-211.
[Ii 1974] Ii, I.; Sakai, H. Glutathione reductase in the sea urchin egg. I. Purification and general properties (1974), Biochim. Biophys. Acta, 350, 141-150.
[Ida 1971b] Ida, S.; Morita, Y. Studies on respiratory enzymes in rice kernel. Part VIII. Enzymatic properties and physical and chemical characterization of glutathione reductase from rice embryos (1971), Agric. Biol. Chem., 35, 1550-1557.
[Boll 1969] Boll, M. Glutathione reductase from Rhodospirillum rubrum (1969), Arch. Mikrobiol., 66, 374-388.
[McCallum 1995] McCallum, M.J.; Barrett, J. The purification and properties of glutathione reductase from the cestode Moniezia expansa (1995), Int. J. Biochem. Cell Biol., 27, 393-401.
[Garcia-Alfonso 1993] Garcia-Alfonso, C.; Martinez-Galisteo, E.; Llobell, A.; Barcena, J.A.; Lopez-Barea, J. Horse-liver glutathione reductase: purification and characterization (1993), Int. J. Biochem., 25, 61-68.
[Hausladen 1994] Hausladen, A.; Alscher, R.G. Cold-hardiness-specific glutathione reductase isoenzymes in red spruce. Thermal dependence of kinetic parameters and possible regulatory mechanisms (1994), Plant Physiol., 105, 215-223.
[Serrano 1993] Serrano, A.; Llobell, A. Occurrence of two isoforms of glutathione reductase in the green alga Chlamydomonas reinhardtii (1993), Planta, 190, 199-205.
[Takeda 1993] Takeda, T.; Ishikawa, T.; Shigeoka, S.; Hirayama, O.; Mitsunaga, T. Purification and characterization of glutathione reductase from Chlamydomonas reinhardtii (1993), J. Gen. Microbiol., 139, 2233-2238.
[Jiang 1999] Jiang, F.; Mannervik, B. Optimized heterologous expression of glutathione reductase from cyanobacterium Anabaena PCC 7120 and characterization of the recombinant protein (1999), Protein Expr. Purif., 15, 92-98.
[Francescutti 1996] Francescutti, D.; Baldwin, J.; Lee, L.; Mutus, B. Peroxynitrite modification of glutathione reductase: modeling studies and kinetic evidence suggest the modification of tyrosines at the glutathione disulfide binding site (1996), Protein Eng., 9, 189-194.
[Miki 1996] Miki, T.; Tsujimoto, Y.; Miyabe, S.; Sugiyama, K.i.; Izawa, S.; Inoue, Y.; Kimura, A. Oxidative stress response in yeast: purification and characterization of glutathione reductase from Hansenula mrakii (1996), Biosci. Biotechnol. Biochem., 60, 1207-1209.
[Sugio 1995] Sugio, T.; Matsugi, S.; Tanaka, T.; Fujita, M.; Tano, T. Purification and some properties of glutathione reductase from iron-oxidizing bacterium Thiobacillus ferrooxidans (1995), Biosci. Biotechnol. Biochem., 59, 1568-1570.
[Danielson 1999] Danielson, U.H.; Jiang, F.; Hansson, L.O.; Mannervik, B. Probing the kinetic mechanism and coenzyme specificity of glutathione reductase from the Cyanobacterium Anabaena PCC 7120 by redesign of the pyridine-nucleotide-binding site (1999), Biochemistry, 38, 9254-9263.
[De Lamotte 2000] De Lamotte, F.; Vianey-Liaud, N.; Duviau, M.P.; Kobrehel, K. Glutathione reductase in wheat grain. 1. Isolation and characterization (2000), J. Agric. Food Chem., 48, 4978-4983.
[Lascano 2001] Lascano, H.R.; Casano, L.M.; Melchiorre, M.N.; Trippi, V.S. Biochemical and molecular characterisation of wheat chloroplastic glutathione reductase (2001), Biol. Plant., 44, 509-516.
[Stoll 1997] Stoll, V.S.; Simpson, S.J.; Krauth-Siegel, R.L.; Walsh, C.T.; Pai, E.F. Glutathione reductase turned into trypanothione reductase: structural analysis of an engineered change in substrate specificity (1997), Biochemistry, 36, 6437-6447.
[Montrichard 1999] Montrichard, F.; Le Guen, F.; Laval-Martin, D.L.; Davioud-Charvet, E. Evidence for the co-existence of glutathione reductase and trypanothione reductase in the non-trypanosomatid Euglenozoa: Euglena gracilis Z (1999), FEBS Lett., 442, 29-33.
[Gallwitz 1999] Gallwitz, H.; Bonse, S.; Martinez-Cruz, A.; Schlichting, I.; Schumacher, K.; Krauth-Siegel, R.L. Ajoene is an inhibitor and subversive substrate of human glutathione reductase and Trypanosoma cruzi trypanothione reductase: crystallographic, kinetic, and spectroscopic studies (1999), J. Med. Chem., 42, 364-372.
[Erat 2005a] Erat, M.; Demir, H.; Sakiroglu, H. Purification of glutathione reductase from chicken liver and investigation of kinetic properties (2005), Appl. Biochem. Biotechnol., 125, 127-138.
[Savvides 2002] Savvides, S.N.; Scheiwein, M.; Bohme, C.C.; Arteel, G.E.; Karplus, P.A.; Becker, K.; Schirmer, R.H. Crystal structure of the antioxidant enzyme glutathione reductase inactivated by peroxynitrite (2002), J. Biol. Chem., 277, 2779-2784.
[Minami 2003] Minami, Y.; Kohama, T.; Sekimoto, Y.J.; Akasaka, K.; Matsubara, H. Isolation and characterization of glutathione reductase from Physarum polycephalum and stage-specific expression of the enzyme in life-cycle stages with different oxidation-reduction levels (2003), J. Eukaryot. Microbiol., 50, 317-323.
[Sarma 2003] Sarma, G.N.; Savvides, S.N.; Becker, K.; Schirmer, M.; Schirmer, R.H.; Karplus, P.A. Glutathione reductase of the malarial parasite Plasmodium falciparum: crystal structure and inhibitor development (2003), J. Mol. Biol., 328, 893-907.
[Dringen 2002] Dringen, R.; Gutterer, J.M. Glutathione reductase from bovine brain (2002), Methods Enzymol., 348, 281-288.
[Rendon 2004] Rendon, J.L.; del Arenal, I.P.; Guevara-Flores, A.; Uribe, A.; Plancarte, A.; Mendoza-Hernandez, G. Purification, characterization and kinetic properties of the multifunctional thioredoxin-glutathione reductase from Taenia crassiceps metacestode (cysticerci) (2004), Mol. Biochem. Parasitol., 133, 61-69.
[Erat 2003] Erat, M.; Sakiroglu, H.; Ciftci, M. Purification and characterization of glutathione reductase from bovine erythrocytes (2003), Prep. Biochem. Biotechnol., 33, 283-300.
[Henderson 1991] Henderson, G.B.; Murgolo, N.J.; Kuriyan, J.; Osapay, K.; Kominos, D.; Berry, A.; Scrutton, N.S.; Hinchliffe, N.W.; Perham, R.N.; Cerami, A. Engineering the substrate specificity of glutathione reductase toward that of trypanothione reduction (1991), Proc. Natl. Acad. Sci. USA, 88, 8769-8773.
[Loprasert 2005] Loprasert, S.; Whangsuk, W.; Sallabhan, R.; Mongkolsuk, S. The unique glutathione reductase from Xanthomonas campestris: gene expression and enzyme characterization (2005), Biochem. Biophys. Res. Commun., 331, 1324-1330.
[Willmore 2007] Willmore, W.G.; Storey, K.B. Purification and properties of glutathione reductase from liver of the anoxia-tolerant turtle, Trachemys scripta elegans (2007), Mol. Cell. Biochem., 297, 139-149.
[Tekman 2008] Tekman, B.; Ozdemir, H.; Senturk, M.; Ciftci, M. Purification and characterization of glutathione reductase from rainbow trout (Oncorhynchus mykiss) liver and inhibition effects of metal ions on enzyme activity (2008), Comp. Biochem. Physiol. C, 148, 117-121.
[Ulusu 2007] Ulusu, N.N.; Tandogan, B. Purification and kinetic properties of glutathione reductase from bovine liver (2007), Mol. Cell. Biochem., 303, 45-51.
[Morin 2008] Morin, C.; Besset, T.; Moutet, J.C.; Fayolle, M.; Brueckner, M.; Limosin, D.; Becker, K.; Davioud-Charvet, E. The aza-analogues of 1,4-naphthoquinones are potent substrates and inhibitors of plasmodial thioredoxin and glutathione reductases and of human erythrocyte glutathione reductase (2008), Org. Biomol. Chem., 6, 2731-2742.
[Angelucci 2008] Angelucci, F.; Miele, A.E.; Boumis, G.; Dimastrogiovanni, D.; Brunori, M.; Bellelli, A. Glutathione reductase and thioredoxin reductase at the crossroad: the structure of Schistosoma mansoni thioredoxin glutathione reductase (2008), Proteins, 72, 936-945.
[Yu 2007] Yu, J.; Zhou, C. Crystal structure of glutathione reductase Glr1 from the yeast Saccharomyces cerevisiae (2007), Proteins Struct. Funct. Bioinform., 68, 972-979.
[Chen 2009] Chen, C.J.; Huang, C.Y.; Huang, J.K.; Lin, C.Y.; Lin, C.T. Cloning, expression, and purification of a functional glutathione reductase from sweet potato (Ipomoea batatas [L.] Lam): Kinetic studies and characterization (2009), J. Agric. Food Chem., 57, 4403-4408.
[Kertulis-Tartar 2009] Kertulis-Tartar, G.M.; Rathinasabapathi, B.; Ma, L.Q. Characterization of glutathione reductase and catalase in the fronds of two Pteris ferns upon arsenic exposure (2009), Plant Physiol. Biochem., 47, 960-965.
[Marty 2009] Marty, L.; Siala, W.; Schwarzlaender, M.; Fricker, M.D.; Wirtz, M.; Sweetlove, L.J.; Meyer, Y.; Meyer, A.J.; Reichheld, J.P.; Hell, R. The NADPH-dependent thioredoxin system constitutes a functional backup for cytosolic glutathione reductase in Arabidopsis (2009), Proc. Natl. Acad. Sci. USA, 106, 9109-9114.
[Tandogan 2010a] Tandogan, B.; Ulusu, N.N. Purification and kinetics of bovine kidney cortex glutathione reductase (2010), Protein Pept. Lett., 17, 667-674.
[Arias 2010] Arias, D.G.; Marquez, V.E.; Beccaria, A.J.; Guerrero, S.A.; Iglesias, A.A. Purification and characterization of a glutathione reductase from Phaeodactylum tricornutum (2010), Protist, 161, 91-101.
[Can 2010] Can, B.; Kulaksiz Erkmen, G.; Dalmizrak, O.; Ogus, I.H.; Ozer, N. Purification and characterisation of rat kidney glutathione reductase (2010), Protein J., 29, 250-256.
[Al-Senaidy 2010] Al-Senaidy, A. Purification and characterization of glutathione reductase from camel (Camelus dromedaries) erythrocytes (2010), Eur. J. Sci. Res., 48, 142-154.
[Arora 2013] Arora, K.; Ahmad, R.; Srivastava, A. Purification and characterization of glutathione reductase (E.C. 1.8.1.7) from bovine filarial worms Setaria cervi (2013), J. Parasit. Dis., 37, 94-104.
[Yadav 2013] Yadav, S.S.; Srikanth, E.; Singh, N.; Rathaur, S. Identification of GR and TrxR systems in Setaria cervi: Purification and characterization of glutathione reductase (2013), Parasitol. Int., 62, 193-198.
[Plancarte 2017] Plancarte, A.; Nava, G.; Munguia, J.A. A new thioredoxin reductase with additional glutathione reductase activity in Haemonchus contortus (2017), Exp. Parasitol., 177, 82-92 .
[Ji 2015] Ji, M.; Barnwell, C.V.; Grunden, A.M. Characterization of recombinant glutathione reductase from the psychrophilic Antarctic bacterium Colwellia psychrerythraea (2015), Extremophiles, 19, 863-874 .
[Adem 2016] Adem, S.; Ciftci, M. Purification and Characterization of glucose 6-phosphate dehydrogenase, 6-phosphogluconate dehydrogenase, and glutathione reductase from rat heart and inhibition effects of furosemide, digoxin, and dopamine on the enzymes aActivities (2016), J. Biochem. Mol. Toxicol., 30, 295-301 .
[Dawson 2017] Dawson, N.J.; Storey, K.B. Passive regeneration of glutathione Glutathione reductase regulation from the freeze-tolerant North American wood frog, Rana sylvatica (2017), J. Exp. Biol., 220, 3162-3171 .
[Achary 2015] Achary, V.M.; Reddy, C.S.; Pandey, P.; Islam, T.; Kaul, T.; Reddy, M.K. Glutathione reductase a unique enzyme molecular cloning, expression and biochemical characterization from the stress adapted C4 plant, Pennisetum glaucum (L.) R. Br (2015), Mol. Biol. Rep., 42, 947-962 .
[Horn 2018] Horn, T.; Bettray, W.; Slusarenko, A.; Gruhlke, M. S-Allylmercaptoglutathione is a substrate for glutathione reductase (E.C. 1.8.1.7) from yeast (Saccharomyces cerevisiae) (2018), Antioxidants (Basel), 7, 86 .
[Venancio-Brochi 2021] Venancio-Brochi, J.C.; Pereira, L.M.; Calil, F.A.; Teixeira, O.; Baroni, L.; Abreu-Filho, P.G.; Braga, G.U.L.; Nonato, M.C.; Yatsuda, A.P. Glutathione reductase A cytoplasmic antioxidant enzyme and a potential target for phenothiazinium dyes in Neospora caninum (2021), Int. J. Biol. Macromol., 187, 964-975 .
[Wang 2020] Wang, Y.; Wang, Q.; Hou, Y. A new cold-adapted and salt-tolerant glutathione reductase from antarctic psychrophilic bacterium Psychrobacter sp. and its resistance to oxidation (2020), Int. J. Mol. Sci., 21, 420 .
[Liu 2020] Liu, H.J.; Wang, X.; Yang, Z.L.; Ren, L.L.; Qian, T.T. Identification and biochemical characterization of the glutathione reductase family from Populus trichocarpa (2020), Plant Sci., 294, 110459 .